Lipid IV(A) biosynthesis in Edwardsiella ictaluri (strain 93-146)

Class: Glycolipid biosynthesis

Sub-pathway: lipid IV(A) from (3R)-3-hydroxytetradecanoyl-[acyl-carrier-protein] and UDP-N-acetyl-alpha-D-glucosamine
Step 2 of 6: UDP-3-O-acyl-N-acetylglucosamine deacetylase, gene lpxC (NT01EI_0742), UniProt C5B9G2, EC 3.5.1.108
  a UDP-3-O-[(3R)-3-hydroxyacyl]-N-acetyl-alpha-D-glucosamine + H2O = a UDP-3-O-[(3R)-3-hydroxyacyl]-alpha-D-glucosamine + acetate [RHEA:67816]
  Cofactors: Zn(2+)
  Evidence for the pathway: by sequence model
Step 4 of 6: UDP-2,3-diacylglucosamine hydrolase, gene lpxH (NT01EI_3008), UniProt C5B8V8, EC 3.6.1.54
  UDP-2-N,3-O-bis[(3R)-3-hydroxytetradecanoyl]-alpha-D-glucosamine + H2O = 2-N,3-O-bis[(3R)-3-hydroxytetradecanoyl]-alpha-D-glucosaminyl 1-phosphate + UMP + 2 H(+) [RHEA:25213]
  Cofactors: Mn(2+)
  Location: Cell inner membrane; Peripheral membrane protein; Cytoplasmic side
  Evidence for the pathway: by sequence model
Step 6 of 6: Tetraacyldisaccharide 4'-kinase, gene lpxK (NT01EI_2451), UniProt C5BAE1, EC 2.7.1.130
  a lipid A disaccharide + ATP = a lipid IVA + ADP + H(+) [RHEA:67840]
  Evidence for the pathway: by sequence model
